Kir4.1
Class: voltage-gated ion channel
Family: Inwardly rectifying potassium channels (KIR)
Genes: human KCNJ10; mouse Kcnj10; rat Kcnj10

Ligands:
- Endogenous: H+ (gating inhibitor, antagonist; pEC50 6.0-6.1; rat; PMID 11306656, 10764726)
- Approved drug: nortriptyline (channel blocker, antagonist; pKd 4.4-4.8; human; PMID 17071817)
- Ba2+ (channel blocker, antagonist; rat; PMID 10856114, 7608203, 12456399)
- Cs+ (channel blocker, antagonist; rat; PMID 7608203)
- VU0134992 (channel blocker, antagonist; pIC50 6.0; human; PMID 29895592)